methylethyl ketone
Homo sapiens, Comparative Toxicogenomics Database, MeSH C005222

Methylethyl ketone results in decreased expression of mRNA:
- CACNG6, SRSF2 (PMID 33064461)

Methylethyl ketone results in increased expression of mRNA:
- PPARGC1A (PMID 33064461)

Interactions in context:
- CYP2E1 gene mutant form affects the susceptibility to methylethyl ketone (PMID 21352904)
